MNXR196634: xanthan acetylase (GumF)

Reaction: acetyl-CoA + beta-D-Man-(1->4)-beta-D-GlcA-(1->2)-alpha-D-Man-(1->3)-beta-D-Glc-(1->4)-alpha-D-Glc-di-trans,octa-cis-undecaprenyl diphosphate = CoA + D-Man-beta-(1->4)-GlcA-beta-(1->2)-6-O-acetyl-D-Man-alpha-(1->3)-D-Glc-beta-(1->4)-D-Glc-alpha-PP-Und
Mass and charge balanced.
Compounds:
- acetyl-CoA (MNXM1104266; chebi:57288), C23H34N7O17P3S, charge -4, SMILES CC(=O)SCCNC(=O)CCNC(=O)[C@H](O)C(C)(C)COP(=O)([O-])OP(=O)([O-])OC[C@H]1O[C@@H](N2C=NC3=C2N=CN=C3N)[C@H](O)[C@@H]1OP(=O)([O-])[O-]
- beta-D-Man-(1->4)-beta-D-GlcA-(1->2)-alpha-D-Man-(1->3)-beta-D-Glc-(1->4)-alpha-D-Glc-di-trans,octa-cis-undecaprenyl diphosphate (MNXM1371554; chebi:61230), C85H137O33P2, charge -3, SMILES CC(C)=CCC/C(C)=C/CC/C(C)=C/CC/C(C)=C\CC/C(C)=C\CC/C(C)=C\CC/C(C)=C\CC/C(C)=C\CC/C(C)=C\CC/C(C)=C\CC/C(C)=C\COP(=O)([O-])OP(=O)([O-])O[C@H]1O[C@H](CO)[C@@H](O[C@@H]2O[C@H](CO)[C@@H](O)[C@H](O[C@H]3O[C@H](CO)[C@@H](O)[C@H](O)[C@@H]3O[C@@H]3O[C@H](C(=O)[O-])[C@@H](O[C@@H]4O[C@H](CO)[C@@H](O)[C@H](O)[C@@H]4O)[C@H](O)[C@H]3O)[C@H]2O)[C@H](O)[C@H]1O
- CoA (MNXM727276; chebi:57287), C21H32N7O16P3S, charge -4, SMILES CC(C)(COP(=O)([O-])OP(=O)([O-])OC[C@H]1O[C@@H](N2C=NC3=C2N=CN=C3N)[C@H](O)[C@@H]1OP(=O)([O-])[O-])[C@@H](O)C(=O)NCCC(=O)NCCS
- D-Man-beta-(1->4)-GlcA-beta-(1->2)-6-O-acetyl-D-Man-alpha-(1->3)-D-Glc-beta-(1->4)-D-Glc-alpha-PP-Und (MNXM8499; metacycM:CPD-12781), C87H139O34P2, charge -3, SMILES C/C=C(/C)CC/C=C(/C)CC/C=C(/C)CC/C=C(/C)CC/C=C(/C)CC/C=C(/C)CC/C=C(/C)CC/C=C(/C)CC/C=C(\C)CC/C=C(\C)CC/C=C(\C)COP(=O)([O-])OP(=O)([O-])O[C@H]1O[C@H](CO)[C@@H](O[C@@H]2O[C@H](CO)[C@@H](O)[C@H](O[C@H]3O[C@H](COC(C)=O)[C@@H](O)[C@H](O)[C@@H]3O[C@@H]3O[C@H](C(=O)[O-])[C@@H](O[C@@H]4O[C@H](CO)[C@@H](O)[C@H](O)[C@@H]4O)[C@H](O)[C@H]3O)[C@H]2O)[C@H](O)[C@H]1O

The same reaction in each source database:
- ModelSEED rxn22150 (xanthan acetylase (GumF); RXN-11800.c): Acetyl-CoA + D-Man-beta-(1->4)-GlcA-beta-(1->2)-D-Man-alpha-(1->3)-D-Glc-beta-(1->4)-D-Glc-alpha-1-diphospho-ditrans,octacis-undecaprenol = CoA + D-Man-beta-(1,4)- GlcA-beta-(1,2)-6-O-acetyl-D-Man-alpha-(1,3)-D-Glc-beta-(1,4)-Glc-alpha-1-diphosphoundecaprenol
